Fe-protoporphyrin IX (cpd23052) in ModelSEED biochemistry

formula C34H30FeN4O4, charge -1, mass 614.482; SMILES C=CC1=C(C)C2=Cc3c(C=C)c(C)c4[n]3[Fe-]35[n]6c(c(C)c(CCC(=O)[O-])c6=CC6=[N+]3C(=C4)C(C)=C6CCC(=O)[O-])=CC1=[N+]25; InChIKey WUCLLWRCXGENGD-RGGAHWMASA-L

Synonyms: Fe(III)-heme b; [3,3'-(7,12-diethenyl-3,8,13,17-tetramethylporphyrin-2,18-diyl-kappa(4)N(21),N(22),N(23),N(24))dipropanoato(4-)]iron(1-); ferriheme b; ferriprotoporphyrin IX

MetaCyc CPD-11675; ChEBI 55376

Formed in:
- Hemoglobins <=> Fe-protoporphyrin IX + Globin-Fragments (rxn18138, EC 3.4.23.39)
- H2O + Hemoglobins <=> Fe-protoporphyrin IX + 2 Globin-Fragments (rxn42459, EC 3.4.23.39)
- H2O + Hemoglobins <=> Fe-protoporphyrin IX + Globin-Fragments (rxn44510, EC 3.4.23.38)
Consumed in:
- 2 Fe-protoporphyrin IX <=> beta-hematin (rxn21121, EC 4.99.1.8)